In CHF (A), fibrocystin (FPC)-defective cholangiocytes gain an immature (fetal-like) phenotype characterized by an over-activation of the Beta-catenin signaling
The Emerging Role of Macrophages in Chronic Cholangiopathies Featuring Biliary Fibrosis: An Attractive Therapeutic Target for Orphan Diseases. Massimiliano Cadamuro, et al. Front Med (Lausanne). 2020;7:115. PMC7186419, F2

In CHF (A), fibrocystin (FPC)-defective cholangiocytes gain an immature (fetal-like) phenotype characterized by an over-activation of the β-catenin signaling. This enables cholangiocytes to secrete a range of pro-inflammatory chemokines (CXCL1, CXCL10, and CXCL12) and to express integrin αVβ6, the local activator of latent TGFβ, a major driver of liver fibrogenesis. In particular, secretion of CXCL10 is sustained by an autocrine/paracrine loop where the activation of the NLRP3 inflammasome stimulates the secretion of IL-1β via the JAK/STAT3 pathway (pale green cholangiocyte) that, in turn, enhances the production of CXCL10. (A,B) The exuberant chemokine secretion by cholangiocytes orchestrates the peribiliary accumulation of macrophages, which are initially molded into the M1 phenotype (yellow) prevailing on the M2 (blue). (C) At a later stage, increase in M2 macrophages associates with the recruitment of myofibroblasts (brown), which result in the progressive accumulation of peribiliary fibrotic tissue and in the progression of the disease.

Possible Homo sapiens genes, matched automatically to the figure's text: NFKB1, NFKB2, REL, RELA, RELB
